CYP2C18 (Cytochrome P450 2C18, P33260), Homo sapiens
====================================================

Lipid metabolism enzyme curated in SwissLipids (SLP:000001875). Curated reactions: 1.

1. all-trans-retinoate + O2 + reduced [NADPH—hemoprotein reductase] => all-trans-4-hydroxyretinoate + H+ + H2O + oxidized [NADPH—hemoprotein reductase] (RHEA:51985)